Pathway figure: Role of spleen tyrosine kinase in alcoholic liver disease and non-alcoholic steatohepatitis pathogenesis
Paper: Role of spleen tyrosine kinase in liver diseases. Dhadhang Wahyu Kurniawan, et al. World J Gastroenterol. 2020 Mar 14;26(10):1005-1019. PMC7081001, Figure 3
Candidate Homo sapiens genes, from OCR of the figure and alias matching: IRF6, NFKB1, NFKB2, REL, RELA, RELB

Caption: Role of spleen tyrosine kinase in alcoholic liver disease and non-alcoholic steatohepatitis pathogenesis. Excessive alcohol consumption and Increased fat accumulation due to an increased fat biogenesis and reduced metabolism, causes hepatocellular injury that generates reactive oxygen species, release of pro-inflammatory cytokines and chemokines leading to activation of resident macrophages (Kupffer cells), and recruitment of circulating immune cells including neutrophils and monocytes. Overconsumption of alcohol also trigger the production of lipopolysaccharides due to increased intestinal permeability. Increased levels of pathogen-associated molecular patterns (Lipopolysaccharides) and damage-associated molecular patterns (released from dying hepatocytes) that in turn interacts with toll-like receptors e.g., toll-like receptor 4 resulting in the activation of spleen tyrosine kinase signaling pathway, NF-κB signaling pathway, and inflammasome activation. These processes develop into liver inflammation and fibrosis via increased infiltration and activation of immune cells and hepatic stellate cells, respectively. SYK: Spleen tyrosine kinase; LPS: Lipopolysaccharides; PAMPs: Pathogen-associated molecular patterns; DAMPs: Damage-associated molecular patterns; TLRs: Toll-like receptors; HSCs: Hepatic stellate cells; ROS: Reactive oxygen species.
